# hsa-miR-339-5p

Organism: Homo sapiens
Source: miRTarBase
Content: experimentally tested microRNA to target interactions; genes are those of the organism named

Repressed targets with strong evidence (6):
- BACE1 (beta-secretase 1): Luciferase reporter assay, qRT-PCR, Western blot (site GCTATTTGCTTTAGAGACAGGGA, GAGAGGGAGTACAAAGACAGGGA); PMID 24352696
- BCL6 (BCL6 transcription repressor): Immunohistochemistry, Luciferase reporter assay, Western blot (site UAUAACUACUCCGGA--GACAGGGU); PMID 24917186
- MDM2 (MDM2 proto-oncogene): Luciferase reporter assay; PMID 24882579
- NOVA1 (NOVA alternative splicing regulator 1): Luciferase reporter assay, qRT-PCR, Western blot (site 5'UAAUGAUUGAAUGUAGACAGGGA3', 5'UAAUGAUUGAAUGUACUGUGGGA3'); PMID 26391641
- PTP4A1 (protein tyrosine phosphatase 4A1): Luciferase reporter assay, qRT-PCR, Western blot; PMID 23696794
- SIRT2 (sirtuin 2): Luciferase reporter assay, Western blotting, Immunofluorescence, qRT-PCR, ELISA; PMID 33849089

Weak evidence from CLASH, PMID 23622248 (75):
AAR2, ABCC1, ACACA, ACTN4, AKAP10, AMBRA1, ANKRD52, BRSK1, CBX5, CHMP2A, CHPF2, CTSD, CYREN, DHRS13, DLGAP5, EEF1A1, EVC, FAM219B, FUNDC2, GPATCH3, GRK3, HNRNPA1, HNRNPDL, HNRNPF, HOXD10,
HSPA12A, HSPA1B, HSPA9, INPP5A, IPMK, IPO9, KCTD2, KIF6, KRTAP12-2, LBX2, LIMA1, MAP1S, MAP3K9, MAP4, MARS1, NCSTN, NFIC, NRBP1, NSD2, OTUD5, OTUD7B, PARP1, PAXIP1, PGD, PKMYT1,
PLEKHG3, POLR2E, PPT1, PRDX2, PSAP, RAN, RAPGEF1, RFC5, RFWD3, RPA1, SMC1A, SOX11, SPECC1L, SSR2, SSX2IP, SUCLG1, SUPT16H, TCTN3, TUFM, UQCR10, USF2, VAPB, WDR46, ZNF408, ZNRF3

Weak evidence from HITS-CLIP, PMID 19536157 (9):
ELOVL7, FBXO31, FGD4, KCNH1, KIAA1143, PAFAH2, PNPO, RNPEPL1, SZT2

Weak evidence from HITS-CLIP, PMID 21572407 (18):
AHSA2P ANP32E AXL CDC6 CFAP97D1 CRIPT GK5 H6PD LIX1L MRPS14 NUDT4 PDK3 PPFIBP1 SIRAL2 TIMM50 TMEM170A TRA2B XPNPEP3

Weak evidence from HITS-CLIP, PMID 23313552 (26):
- ACAD8 (acyl-CoA dehydrogenase family member 8)
- AHCY (adenosylhomocysteinase)
- APOC3 (apolipoprotein C3)
- B4GALT7 (beta-1,4-galactosyltransferase 7)
- C1GALT1 (core 1 synthase, glycoprotein-N-acetylgalactosamine 3-beta-galactosyltransferase 1)
- CARD8 (caspase recruitment domain family member 8)
- CENPL (centromere protein L)
- CLN8 (CLN8 transmembrane ER and ERGIC protein)
- DCAF16 (DDB1 and CUL4 associated factor 16)
- EXOSC2 (exosome component 2)
- FRRS1 (ferric chelate reductase 1)
- HHIP (hedgehog interacting protein)
- HNRNPA1L2 (heterogeneous nuclear ribonucleoprotein A1 like 2)
- ICOSLG (inducible T cell costimulator ligand)
- NHLRC2 (NHL repeat containing 2)
- PHAX (phosphorylated adaptor for RNA export)
- PVR (PVR cell adhesion molecule)
- SLC5A5 (solute carrier family 5 member 5)
- TASOR (transcription activation suppressor)
- TIAL1 (TIA1 cytotoxic granule associated RNA binding protein like 1)
- UBXN7 (UBX domain protein 7)
- USP6NL (USP6 N-terminal like)
- WDR77 (WD repeat domain 77)
- ZNF394 (zinc finger protein 394)
- ZNF574 (zinc finger protein 574)
- ZNF708 (zinc finger protein 708)

Weak evidence from HITS-CLIP, PMID 23824327 (40):
ATP1B4, BAG2, BIVM, BKGD, BORCS5, CCNG1, CD3D, CHAF1B, CHDH, CHMP1B, CHRM3, CTBP2, CUL3, DVL1, FAM110A, GPR45, GRIK4, HLA-E, KCNJ11, KLHDC8A, METTL27, NANOS1, RCAN1, RESF1, RUNDC1,
SEC63, SEL1L3, SIX3, SLC11A1, SLC11A2, SLC24A4, SLC25A32, SPI1, SULF2, TCF15, TTYH3, UFM1, ZCCHC9, ZNF285, ZNF445

Weak evidence from HITS-CLIP, PMID 24906430 (1):
ZNF703

Weak evidence from HITS-CLIP, PMID 27418678 (1):
- ZNF878 (zinc finger protein 878)

Weak evidence from PAR-CLIP, HITS-CLIP, PMID 21572407 (2):
BCL2L11, IRGQ

Weak evidence from PAR-CLIP, PMID 20371350 (5):
- FAM241A (family with sequence similarity 241 member A)
- RAB32 (RAB32, member RAS oncogene family)
- RAPGEF2 (Rap guanine nucleotide exchange factor 2)
- SOD2 (superoxide dismutase 2)
- SULT1B1 (sulfotransferase family 1B member 1)

Weak evidence from PAR-CLIP, PMID 21572407 (9):
LIMD1 RPS15A GDE1 FUT1 WDR13 SLC25A43 ZNF280B ARHGAP18 ORC1

Weak evidence from PAR-CLIP, PMID 22012620 (10):
- AMOTL1 (angiomotin like 1)
- AWAT2 (acyl-CoA wax alcohol acyltransferase 2)
- EFNB2 (ephrin B2)
- FSIP2 (fibrous sheath interacting protein 2)
- GTPBP10 (GTP binding protein 10)
- HDHD2 (haloacid dehalogenase like hydrolase domain containing 2)
- RAB15 (RAB15, member RAS oncogene family)
- SNX33 (sorting nexin 33)
- SYNPO (synaptopodin)
- UGDH (UDP-glucose 6-dehydrogenase)

Weak evidence from PAR-CLIP, PMID 22100165 (1):
- ZNHIT6 (zinc finger HIT-type containing 6)

Weak evidence from PAR-CLIP, PMID 23446348 (12):
EBNA1BP2 FHL2 MAPKAPK5 NFIB PAFAH1B1 PLA2G2C S1PR2 TFPI TMT1A URGCP USP9X ZNF460

Weak evidence from PAR-CLIP, PMID 23592263 (1):
BLCAP

Weak evidence from PAR-CLIP, PMID 24398324 (2):
BTG2, TSKU

Weak evidence from PAR-CLIP, PMID 26701625 (3):
FEM1A, G3BP2, MBD3

Weak evidence from PAR-CLIP, PMID 27292025 (15):
ZNF329, ZBTB8A, RILPL1, NCBP3, LPIN3, SLC12A7, PSD4, ATIC, ACOX1, TMED4, SRP19, CENPA, SLC48A1, TPM3, IGSF9
